Organism: Homo sapiens

Regulation collected from pathway and interaction resources:
- Signalling regulators without a cited paper, each activates [this gene product]: CEBPB, ESR1, HLA-A, HLA-B, HLA-C, HLA-E, HLA-F, HLA-G, HSF2, JUN [Wang]
- ESR1 (Estrogen receptor) induces transcription of [this gene product] [ExTRI, NTNU.Curated; PMID 17395694]
- Binding partners, no direction known: KLRD1 [HPMR, HPRD, Wang; PMID 8943374, 10201920]; TYROBP [HPRD, SPIKE, Wang; PMID 10201920, 19254476]

Intercellular roles and location: cell surface, extracellular, intracellular, plasma membrane transmembrane, receptor, transmembrane, transmembrane predicted

Target: KLRC3
Identifier: Q07444
Protein name: NKG2-E type II integral membrane protein